# dual specificity tyrosine phosphorylation regulated kinase 2
Class: enzyme
Family: Dyrk2 subfamily
Genes: human DYRK2; mouse Dyrk2; rat Dyrk2

Ligands:
- compound 3b [PMID: 23454515] (inhibitor, inhibition; pIC50 6.9; human; PMID 23454515)
- compound 5b [PMID: 24900464] (inhibitor, inhibition; pIC50 7.2; human; PMID 24900464)
- leucettine L41 (inhibitor, inhibition; pIC50 9.5; human; PMID 21615147)